ModelSEED biochemistry: reactions without an EC number (Primary Database) (part 70 of 108)

21104 reactions.

O2 + Docosahexaenoic acid + reduced [NADPH--hemoprotein reductase] <=> H2O + H+ + 13,14-epoxy-(4Z,7Z,10Z,16Z,19Z)-docosapentaenoate + oxidized [NADPH--hemoprotein reductase]
  51088, rxn53071; Rhea 51088, 51089, 51090, 51091; not balanced as written (CPDFORMERROR)
O2 + Docosahexaenoic acid + reduced [NADPH--hemoprotein reductase] <=> H2O + H+ + 10,11-epoxy-(4Z,7Z,13Z,16Z,19Z)-docosapentaenoate + oxidized [NADPH--hemoprotein reductase]
  51092, rxn53072; Rhea 51092, 51093, 51094, 51095; not balanced as written (CPDFORMERROR)
O2 + Docosapentaenoic acid + reduced [NADPH--hemoprotein reductase] <=> H2O + H+ + 19,20-epoxy-(7Z,10Z,13Z,16Z)-docosatetraenoate + oxidized [NADPH--hemoprotein reductase]
  51096, rxn53073; Rhea 51096, 51097, 51098, 51099; not balanced as written (CPDFORMERROR)
O2 + Docosapentaenoic acid + reduced [NADPH--hemoprotein reductase] <=> H2O + H+ + 16,17-epoxy-(7Z,10Z,13Z,19Z)-docosatetraenoate + oxidized [NADPH--hemoprotein reductase]
  51100, rxn53074; Rhea 51100, 51101, 51102, 51103; not balanced as written (CPDFORMERROR)
O2 + Docosapentaenoic acid + reduced [NADPH--hemoprotein reductase] <=> H2O + H+ + 13,14-epoxy-(7Z,10Z,16Z,19Z)-docosatetraenoate + oxidized [NADPH--hemoprotein reductase]
  51104, rxn53075; Rhea 51104, 51105, 51106, 51107; not balanced as written (CPDFORMERROR)
O2 + Docosapentaenoic acid + reduced [NADPH--hemoprotein reductase] <=> H2O + H+ + 10,11-epoxy-(7Z,13Z,16Z,19Z)-docosatetraenoate + oxidized [NADPH--hemoprotein reductase]
  51108, rxn53076; Rhea 51108, 51109, 51110, 51111; not balanced as written (CPDFORMERROR)
O2 + (4Z,7Z,10Z,13Z,16Z)-docosa-4,7,10,13,16-pentaenoate + reduced [NADPH--hemoprotein reductase] <=> H2O + H+ + 20-hydroxy-(4Z,7Z,10Z,13Z,16Z)-docosapentaenoate + oxidized [NADPH--hemoprotein reductase]
  51112, rxn53077; Rhea 51112, 51113, 51114, 51115; not balanced as written (CPDFORMERROR)
S-Adenosyl-L-methionine + guanosine(6) in tRNA <=> S-Adenosyl-homocysteine + H+ + N(2)-methylguanosine(6) in tRNA
  51116, rxn53078; Rhea 51116, 51117, 51118, 51119; not balanced as written (CPDFORMERROR)
4 H+ + 2 Donor-H2 + (8S,15S)-dihydroperoxy-(5Z,9E,11Z,13E)-eicosatetraenoate <=> 2 H2O + 2 Sulfur-Acceptors + (8S,15S)-dihydroxy-(5Z,9E,11Z,13E)-eicosatetraenoate
  51120, rxn53079; Rhea 51120, 51121, 51122, 51123; not balanced as written (CI:-4)
uridine in snRNA <=> pseudouridine in snRNA
  51124, rxn53080; Rhea 51124, 51125, 51126, 51127; not balanced as written (CPDFORMERROR)
H2O + Sulfur-Acceptors + an aliphatic amine <=> NH3 + 2 H+ + Donor-H2 + an_aldehyde
  51128, rxn53081; Rhea 51128, 51129, 51130, 51131; not balanced as written (CI:2)
H2O + a purine 2'-deoxyribonucleoside 5'-phosphate <=> deoxyribose-5-phosphate + a purine nucleobase
  51132, rxn53082; Rhea 51132, 51133, 51134, 51135
2 O2 + Docosahexaenoic acid => (10,17S)-dihydroperoxy-(4Z,7Z,11Z,13Z,15E,19Z)-docosahexaenoate
  51136, rxn53083; Rhea 51136, 51137, 51138, 51139
2 O2 + (4Z,7Z,10Z,13Z,16Z)-docosa-4,7,10,13,16-pentaenoate => (10,17S)-dihydroperoxy-(4Z,7Z,11Z,13Z,15E)-docosapentaenoate
  51140, rxn53084; Rhea 51140, 51141, 51142, 51143
2 O2 + Docosapentaenoic acid => (10,17)-dihydroperoxy-(7Z,11Z,13Z,15E,19Z)-docosapentaenoate
  51144, rxn53085; Rhea 51144, 51145, 51146, 51147
1-Alcohol + 2 Oxidized azurin <=> 2 H+ + 2 Reduced azurin + an_aldehyde
  51148, rxn53086; Rhea 51148, 51149, 51150, 51151
O2 + 2 Thiol + L-cysteinyl-[sulfatase] <=> H2O + H+ + H2S + an organic disulfide + 3-oxo-L-alanyl-[sulfatase]
  51152, rxn53087; Rhea 51152, 51153, 51154, 51155; not balanced as written (CPDFORMERROR)
ATP + L-Glutamate + tRNA-Glu <=> PPi + AMP + Glu-tRNA(Gln)
  51156, rxn53088; Rhea 51156, 51157, 51158, 51159; not balanced as written (MI:C:18/H:22/N:6/O:21/P:4|CI:-4)
S-Adenosyl-L-methionine + cytidine(60) in tRNA(Asp) <=> S-Adenosyl-homocysteine + H+ + 5-methylcytidine(60) in tRNA(Asp)
  51160, rxn53089; Rhea 51160, 51161, 51162, 51163; not balanced as written (CPDFORMERROR)
S-Adenosyl-L-methionine + cytidine(61) in tRNA(Asp) <=> S-Adenosyl-homocysteine + H+ + 5-methylcytidine(61) in tRNA(Asp)
  51164, rxn53090; Rhea 51164, 51165, 51166, 51167; not balanced as written (CPDFORMERROR)
S-Adenosyl-L-methionine + cytidine(62) in tRNA(Asp) <=> S-Adenosyl-homocysteine + H+ + 5-methylcytidine(62) in tRNA(Asp)
  51172, rxn53091; Rhea 51172, 51173, 51174, 51175; not balanced as written (CPDFORMERROR)
S-Adenosyl-L-methionine + cytidine(48) in tRNA(Asp) <=> S-Adenosyl-homocysteine + H+ + 5-methylcytidine(48) in tRNA(Asp)
  51176, rxn53092; Rhea 51176, 51177, 51178, 51179; not balanced as written (CPDFORMERROR)
S-Adenosyl-L-methionine + cytidine(49) in tRNA(Asp) <=> S-Adenosyl-homocysteine + H+ + 5-methylcytidine(49) in tRNA(Asp)
  51180, rxn53093; Rhea 51180, 51181, 51182, 51183; not balanced as written (CPDFORMERROR)
H2O + 1-octadecanoyl-sn-glycero-3-phosphoserine => H+ + ocdca + Glycerophosphoserine
  51184, rxn53094; dG'0 -5.7 +/- 0.6 kcal/mol (eQuilibrator); Rhea 51184, 51185, 51186, 51187
NO + O2- => Peroxynitrite
  51188, rxn53095; MetaCyc RXN-23276; Rhea 51188, 51189, 51190, 51191
NADP + (R)-2-Hydroxyglutarate <=> NADPH + 2-Oxoglutarate + H+
  51192, rxn53096; dG'0 7.8 +/- 0.6 kcal/mol (eQuilibrator); Rhea 51192, 51193, 51194, 51195
H+ + a 1,2-diacyl-sn-glycero-3-phosphate + N-retinylidene-N-retinylethanolamine <=> H2O + N-retinylidene-N-retinylphosphatidylethanolamine
  51200, rxn53098; Rhea 51200, 51201, 51202, 51203
NADP + 6-trans-leukotriene B4 <=> NADPH + H+ + 12-oxo-(5S)-hydroxy-(6E,8E,10E,14Z)-eicosatetraenoate
  51204, rxn53099; dG'0 6.4 +/- 0.3 kcal/mol (eQuilibrator); Rhea 51204, 51205, 51206, 51207
NADP + 20-OH-LTB4 <=> NADPH + H+ + 12-oxo-20-hydroxy-leukotriene B4
  51208, rxn53100; dG'0 6.4 +/- 0.3 kcal/mol (eQuilibrator); Rhea 51208, 51209, 51210, 51211
NADP + (5S,12S)-dihydroxy-(6E,10E,12E,14Z)-eicosatetraenoate <=> NADPH + H+ + 12-oxo-(5S)-hydroxy-(6E,8E,10E,14Z)-eicosatetraenoate
  51212, rxn53101; dG'0 6.4 +/- 0.3 kcal/mol (eQuilibrator); Rhea 51212, 51213, 51214, 51215
H2S2O3 + 2 Fe(III)-[cytochrome c] + S-sulfanyl-L-cysteinyl-[SoxY protein] <=> 2 H+ + 2 Fe(II)-[cytochrome c] + S-(2-sulfodisulfanyl)-L-cysteinyl-[SoxY protein]
  51224, rxn53102; Rhea 51224, 51225, 51226, 51227; not balanced as written (CPDFORMERROR)
3-phosphoadenylylsulfate + Ethinylestradiol <=> Adenosine 3-5-bisphosphate + H+ + 17alpha-ethynylestradiol 3-sulfate
  51228, rxn53103; Rhea 51228, 51229, 51230, 51231
2-glyceryl-prostaglandin H2 => 2-glyceryl-prostaglandin D2
  51232, rxn53104; Rhea 51232, 51233, 51234, 51235
L-Glutamate + GTP + oxidized coenzyme F420-(gamma-L-Glu)(n) <=> Phosphate + GDP + H+ + oxidized coenzyme F420-(gamma-L-Glu)(n+1)
  51236, rxn53105; Rhea 51236, 51237, 51238, 51239; not balanced as written (CPDFORMERROR)
O2 + Linoleate => (13R)-hydroperoxy-(9Z,11E)-octadecadienoate
  51240, rxn53106; Rhea 51240, 51241, 51242, 51243
O2 + Linolenate => (13R)-hydroperoxy-(9Z,11E,15Z)-octadecatrienoate
  51244, rxn53107; Rhea 51244, 51245, 51246, 51247
O2 + Linolenate => (11R)-hydroperoxy-(9Z,12Z,15Z)-octadecatrienoate
  51252, rxn53108; Rhea 51252, 51253, 51254, 51255
O2 + 9(S)-HPOT => (9S,16S)-dihydroperoxy-(10E,12Z,14E)-octadecatrienoate
  51256, rxn53109; Rhea 51256, 51257, 51258, 51259
O2 + 4'-O-Methylnorbelladine + reduced [NADPH--hemoprotein reductase] <=> 2 H2O + H+ + (4aS,10bR)-noroxomaritidine + oxidized [NADPH--hemoprotein reductase]
  51260, rxn53110; Rhea 51260, 51261, 51262, 51263; not balanced as written (CPDFORMERROR)
O2 + 4'-O-Methylnorbelladine + reduced [NADPH--hemoprotein reductase] <=> 2 H2O + H+ + (4aR,10bS)-noroxomaritidine + oxidized [NADPH--hemoprotein reductase]
  51264, rxn53111; Rhea 51264, 51265, 51266, 51267; not balanced as written (CPDFORMERROR)
Glycine + Oleoyl-CoA <=> CoA + H+ + N-(9Z-octadecenoyl)glycine
  51272, rxn53112; dG'0 -5.8 +/- 0.7 kcal/mol (eQuilibrator); Rhea 51272, 51273, 51274, 51275
(9Z,12Z)-(11S)-11-Hydroperoxyoctadeca-9,12-dienoate <=> 9(S)-HPOD
  51276, rxn53113; Rhea 51276, 51277, 51278, 51279
(13R)-hydroperoxy-(9Z,11E)-octadecadienoate <=> 9(S)-HPOD
  51280, rxn53114; Rhea 51280, 51281, 51282, 51283
(11R)-hydroperoxy-(9Z,12Z,15Z)-octadecatrienoate <=> 9(S)-HPOT
  51284, rxn53115; Rhea 51284, 51285, 51286, 51287
(11R)-hydroperoxy-(9Z,12Z,15Z)-octadecatrienoate <=> (13R)-hydroperoxy-(9Z,11E,15Z)-octadecatrienoate
  51288, rxn53116; Rhea 51288, 51289, 51290, 51291
H2O + a_quinone + L-methionyl-[protein] <=> a quinol + L-methionyl-(S)-S-oxide-[protein]
  51292, rxn53117; Rhea 51292, 51293, 51294, 51295; not balanced as written (CPDFORMERROR)
H2O + a_quinone + L-methionyl-[protein] <=> a quinol + L-methionyl-(R)-S-oxide-[protein]
  51296, rxn53118; Rhea 51296, 51297, 51298, 51299; not balanced as written (CPDFORMERROR)
L-Phenylalanine + Oleate <=> H2O + N-(9Z-octadecenoyl)-L-phenylalanine
  51300, rxn53119; Rhea 51300, 51301, 51302, 51303
(9Z,12Z)-(11S)-11-Hydroperoxyoctadeca-9,12-dienoate <=> (13R)-hydroperoxy-(9Z,11E)-octadecadienoate
  51304, rxn53120; Rhea 51304, 51305, 51306, 51307
NADPH + O2 + H+ + L-methionyl-[F-actin] <=> H2O + NADP + L-methionyl-(R)-S-oxide-[F-actin]
  51308, rxn53121; Rhea 51308, 51309, 51310, 51311; not balanced as written (CPDFORMERROR)
L-Phenylalanine + Arachidonate <=> H2O + N-(5Z,8Z,11Z,14Z-eicosatetraenoyl)-L-phenylalanine
  51312, rxn53122; Rhea 51312, 51313, 51314, 51315
Glycine + Oleate <=> H2O + N-(9Z-octadecenoyl)glycine
  51316, rxn53123; dG'0 1.2 +/- 0.6 kcal/mol (eQuilibrator); Rhea 51316, 51317, 51318, 51319
O2 + 8,11,14-Icosatrienoate => (8R)-hydroperoxy-(9E,11Z,14Z)-eicosatrienoate
  51324, rxn53124; Rhea 51324, 51325, 51326, 51327
O2 + 8,11,14-Icosatrienoate => 10-hydroperoxy-(8Z,11Z,14Z)-eicosatrienoate
  51328, rxn53125; Rhea 51328, 51329, 51330, 51331
O2 + 8,11,14-Icosatrienoate => 11-hydroperoxy-(8Z,12E,14Z)-eicosatrienoate
  51332, rxn53126; Rhea 51332, 51333, 51334, 51335
O2 + Eicosapentaenoic acid => 8-hydroperoxy-(5Z,9E,11Z,14Z,17Z)-eicosapentaenoate
  51336, rxn53127; Rhea 51336, 51337, 51338, 51339
O2 + Docosahexaenoic acid => 10-hydroperoxy-(4Z,7Z,11E,13Z,16Z,19Z)-docosahexaenoate
  51340, rxn53128; Rhea 51340, 51341, 51342, 51343
8(R)-HPETE => H2O + 8,9-epoxy-(5Z,9E,11Z,14Z)-eicosatetraenoate
  51344, rxn53129; Rhea 51344, 51345, 51346, 51347
5 S-Adenosyl-L-methionine + Acetyl-CoA + 22 H+ + 7 Malonyl-CoA + 10 Donor-H2 <=> 6 H2O + 8 CoA + 7 CO2 + 5 S-Adenosyl-homocysteine + 10 Sulfur-Acceptors + dehydroprobetaenone I
  51348, rxn53130; Rhea 51348, 51349, 51350, 51351; not balanced as written (CI:-20)
H2O + N-(9Z-octadecenoyl)-L-serine <=> L-Serine + Oleate
  51352, rxn53131; dG'0 -0.8 +/- 0.6 kcal/mol (eQuilibrator); Rhea 51352, 51353, 51354, 51355
H2O + N-(9Z-octadecenoyl)-L-glutamine <=> L-Glutamine + Oleate
  51356, rxn53132; Rhea 51356, 51357, 51358, 51359
H2O + N-(9Z-octadecenoyl)-L-leucine <=> L-Leucine + Oleate
  51360, rxn53133; Rhea 51360, 51361, 51362, 51363
Glycine + Arachidonyl-CoA <=> CoA + H+ + N-(5Z,8Z,11Z,14Z)-eicosatetraenoyl-glycine
  51364, rxn53134; dG'0 -4.5 +/- 0.7 kcal/mol (eQuilibrator); Rhea 51364, 51365, 51366, 51367
Glycine + strcoa <=> CoA + H+ + N-octadecanoylglycine
  51368, rxn53135; dG'0 -4.5 +/- 0.7 kcal/mol (eQuilibrator); Rhea 51368, 51369, 51370, 51371
Glycine + 16:1-delta9-CoA <=> CoA + H+ + N-(9Z-hexadecenoyl)-glycine
  51372, rxn53136; dG'0 -5.8 +/- 0.7 kcal/mol (eQuilibrator); Rhea 51372, 51373, 51374, 51375
Palmitoyl-CoA + Dopamine <=> CoA + H+ + N-hexadecanoyl-dopamine
  51376, rxn53137; dG'0 -4.7 +/- 0.7 kcal/mol (eQuilibrator); Rhea 51376, 51377, 51378, 51379
Oleoyl-CoA + Dopamine <=> CoA + H+ + N-Oleoyl dopamine
  51380, rxn53138; dG'0 -5.4 +/- 0.6 kcal/mol (eQuilibrator); Rhea 51380, 51381, 51382, 51383
Palmitoyl-CoA + Serotonin <=> CoA + H+ + N-hexadecanoyl-serotonin
  51384, rxn53139; dG'0 -6.0 +/- 0.6 kcal/mol (eQuilibrator); Rhea 51384, 51385, 51386, 51387
Acetyl-CoA + Dopamine <=> CoA + H+ + N-acetyl-dopamine
  51388, rxn53140; dG'0 -3.9 +/- 0.6 kcal/mol (eQuilibrator); Rhea 51388, 51389, 51390, 51391
Oleoyl-CoA + Serotonin <=> CoA + H+ + N-(9Z-octadecenoyl)-serotonin
  51392, rxn53141; dG'0 -6.7 +/- 0.5 kcal/mol (eQuilibrator); Rhea 51392, 51393, 51394, 51395
Serotonin + Arachidonyl-CoA <=> CoA + H+ + N-[(5Z,8Z,11Z,14Z)-eicosatetraenoyl]-serotonin
  51396, rxn53142; dG'0 -6.7 +/- 0.5 kcal/mol (eQuilibrator); Rhea 51396, 51397, 51398, 51399
strcoa + Serotonin <=> CoA + H+ + N-octadecanoyl-serotonin
  51400, rxn53143; dG'0 -6.7 +/- 0.5 kcal/mol (eQuilibrator); Rhea 51400, 51401, 51402, 51403
H2O + 1,2-dihexadecanoyl-sn-glycero-3-phospho-(N-hexadecanoyl)-ethanolamine <=> H+ + Palmidrol + dipalmitoyl phosphatidate
  51408, rxn53144; Rhea 51408, 51409, 51410, 51411
O2 + Eicosapentaenoic acid => (8R)-hydroperoxy-(5Z,9E,11Z,14Z,17Z)-eicosapentaenoate
  51412, rxn53145; Rhea 51412, 51413, 51414, 51415
2 NADP + a (2S,3R)-flavan-3-ol <=> 2 NADPH + 2 H+ + an anthocyanidin with a 3-hydroxy group
  51416, rxn53146; Rhea 51416, 51417, 51418, 51419
2 NADP + a (2S,3S)-flavan-3-ol <=> 2 NADPH + 2 H+ + an anthocyanidin with a 3-hydroxy group
  51420, rxn53147; Rhea 51420, 51421, 51422, 51423
H2O + ATP + Acetyl-CoA + a cytidine in 18S rRNA <=> ADP + Phosphate + CoA + H+ + an N(4)-acetylcytidine in 18S rRNA
  51424, rxn53148; Rhea 51424, 51425, 51426, 51427; not balanced as written (CPDFORMERROR)
O2 + Linolenate => (11S)-hydroperoxy-(9Z,12Z,15Z)-octadecatrienoate
  51440, rxn53149; Rhea 51440, 51441, 51442, 51443
L-Leucine + Arachidonate <=> H2O + N-(5Z,8Z,11Z,14Z-eicosatetraenoyl)-L-leucine
  51444, rxn53150; Rhea 51444, 51445, 51446, 51447
O2 + Chenodiol + reduced [NADPH--hemoprotein reductase] <=> H2O + H+ + alpha-Muricholate + oxidized [NADPH--hemoprotein reductase]
  51448, rxn53151; Rhea 51448, 51449, 51450, 51451; not balanced as written (CPDFORMERROR)
O2 + Ursodiol + reduced [NADPH--hemoprotein reductase] <=> H2O + H+ + beta-Muricholate + oxidized [NADPH--hemoprotein reductase]
  51452, rxn53152; Rhea 51452, 51453, 51454, 51455; not balanced as written (CPDFORMERROR)
H2O + N-(9Z-octadecenoyl)-L-isoleucine <=> L-Isoleucine + Oleate
  51456, rxn53153; Rhea 51456, 51457, 51458, 51459
H2O + N-(9Z-octadecenoyl)-L-glutamate <=> L-Glutamate + Oleate
  51460, rxn53154; dG'0 -3.1 +/- 0.7 kcal/mol (eQuilibrator); Rhea 51460, 51461, 51462, 51463
O2 + Deoxycholate + reduced [NADPH--hemoprotein reductase] <=> H2O + H+ + 1beta-hydroxydeoxycholate + oxidized [NADPH--hemoprotein reductase]
  51464, rxn53155; Rhea 51464, 51465, 51466, 51467; not balanced as written (CPDFORMERROR)
D-Lactate + a_quinone <=> Pyruvate + a quinol
  51468, rxn53156; Rhea 51468, 51469, 51470, 51471
O2 + Arachidonate + reduced [NADPH--hemoprotein reductase] <=> H2O + H+ + 14,15-EET + oxidized [NADPH--hemoprotein reductase]
  51472, rxn53157; Rhea 51472, 51473, 51474, 51475; not balanced as written (CPDFORMERROR)
Formate + H+ + NTP <=> H2O + CO2 + Deoxynucleoside triphosphate
  51476, rxn53158; Rhea 51476, 51477, 51478, 51479
O2 + Arachidonate + reduced [NADPH--hemoprotein reductase] <=> H2O + H+ + 11,12-EET + oxidized [NADPH--hemoprotein reductase]
  51480, rxn53159; Rhea 51480, 51481, 51482, 51483; not balanced as written (CPDFORMERROR)
O2 + Arachidonate + reduced [NADPH--hemoprotein reductase] <=> H2O + H+ + 12-hydroxy-(5Z,8Z,10E,14Z)-eicosatetraenoate + oxidized [NADPH--hemoprotein reductase]
  51484, rxn53160; Rhea 51484, 51485, 51486, 51487; not balanced as written (CPDFORMERROR)
O2 + Tretin M + reduced [NADPH--hemoprotein reductase] <=> H2O + H+ + all-trans-(4S)-hydroxyretinoate + oxidized [NADPH--hemoprotein reductase]
  51492, rxn53161; Rhea 51492, 51493, 51494, 51495; not balanced as written (CPDFORMERROR)
ATP + N-Acetylmuramate <=> ADP + H+ + MurNAc 6-phosphate
  51500, rxn53162; dG'0 -3.4 +/- 0.4 kcal/mol (eQuilibrator); Rhea 51500, 51501, 51502, 51503
UDP-glucose + a 3'-hydro-2'-hydroxy-beta-oxodihydrochalcone <=> UDP + H+ + a 3'-(beta-D-glucopyranosyl)-2'-hydroxy-beta-oxodihydrochalcone
  51504, rxn53163; Rhea 51504, 51505, 51506, 51507
S-Adenosyl-L-methionine + (R)-Reticuline <=> S-Adenosyl-homocysteine + H+ + (R)-tembetarine
  51516, rxn53164; Rhea 51516, 51517, 51518, 51519
H+ + Vanillate => CO2 + Guaiacol
  51528, rxn53165; Rhea 51528, 51529, 51530, 51531
NADPH + O2 + H+ + Urate => H2O + NADP + 5-Hydroxyisourate
  51532, rxn53166; Rhea 51532, 51533, 51534, 51535
UDP-N-acetylglucosamine + L-tyrosyl-[protein] <=> UDP + H+ + O-(N-acetyl-alpha-D-glucosaminyl)-L-tyrosyl-[protein]
  51536, rxn53167; Rhea 51536, 51537, 51538, 51539; not balanced as written (CPDFORMERROR)
O2 + (+)-Reticuline + reduced [NADPH--hemoprotein reductase] <=> 2 H2O + 2 H+ + (S)-Corytuberine + oxidized [NADPH--hemoprotein reductase]
  51540, rxn53168; Rhea 51540, 51541, 51542, 51543; not balanced as written (CPDFORMERROR)
D-Ribulose <=> D-Lyxulose
  51544, rxn53169; dG'0 -0.5 +/- 1.8 kcal/mol (dGPredictor); Rhea 51544, 51545, 51546, 51547
S-Adenosyl-L-methionine + (R)-tetrahydropapaverine <=> S-Adenosyl-homocysteine + H+ + (R)-N-methyltetrahydropapaverine
  51548, rxn53170; Rhea 51548, 51549, 51550, 51551
S-Adenosyl-L-methionine + Glaucine <=> S-Adenosyl-homocysteine + H+ + (S)-N-methylglaucine
  51556, rxn53171; Rhea 51556, 51557, 51558, 51559
S-Adenosyl-L-methionine + Bulbocapnine <=> S-Adenosyl-homocysteine + H+ + (S)-N-methylbulbocapnine
  51560, rxn53172; Rhea 51560, 51561, 51562, 51563
3 O2 + 5 H+ + Cholestenone + 6 reduced [2Fe-2S]-[ferredoxin] <=> 4 H2O + 3-oxocholest-4-en-26-oate + 6 oxidized [2Fe-2S]-[ferredoxin]
  51564, rxn53173; Rhea 51564, 51565, 51566, 51567; not balanced as written (CPDFORMERROR)
O2 + 2 H+ + 3-oxocholest-4-en-26-ol + 2 reduced [2Fe-2S]-[ferredoxin] <=> 2 H2O + 3-oxocholest-4-en-26-al + 2 oxidized [2Fe-2S]-[ferredoxin]
  51568, rxn53174; Rhea 51568, 51569, 51570, 51571; not balanced as written (CPDFORMERROR)
O2 + H+ + 3-oxocholest-4-en-26-al + 2 reduced [2Fe-2S]-[ferredoxin] <=> H2O + 3-oxocholest-4-en-26-oate + 2 oxidized [2Fe-2S]-[ferredoxin]
  51572, rxn53175; Rhea 51572, 51573, 51574, 51575; not balanced as written (CPDFORMERROR)
H+ + gamma-butyrobetainyl-CoA + oxidized [electron-transfer flavoprotein] <=> Reduced electron-transferring flavoprotein + crotonobetainyl-CoA
  51584, rxn53177; Rhea 51584, 51585, 51586, 51587; not balanced as written (CPDFORMERROR)
O2 + 2 H+ + Toluol + 2 reduced [2Fe-2S]-[ferredoxin] <=> H2O + Phenylcarbinol + 2 oxidized [2Fe-2S]-[ferredoxin]
  51592, rxn53178; Rhea 51592, 51593, 51594, 51595; not balanced as written (CPDFORMERROR)
O2 + 2 H+ + p-Xylene + 2 reduced [2Fe-2S]-[ferredoxin] <=> H2O + 4-Tolylcarbinol + 2 oxidized [2Fe-2S]-[ferredoxin]
  51596, rxn53179; Rhea 51596, 51597, 51598, 51599; not balanced as written (CPDFORMERROR)
O2 + 2 H+ + m-Xylene + 2 reduced [2Fe-2S]-[ferredoxin] <=> H2O + 3-methylbenzylalcohol + 2 oxidized [2Fe-2S]-[ferredoxin]
  51600, rxn53180; Rhea 51600, 51601, 51602, 51603; not balanced as written (CPDFORMERROR)
O2 + 2 H+ + p-Cymene + 2 reduced [2Fe-2S]-[ferredoxin] <=> H2O + p-Cumic alcohol + 2 oxidized [2Fe-2S]-[ferredoxin]
  51604, rxn53181; Rhea 51604, 51605, 51606, 51607; not balanced as written (CPDFORMERROR)
ATP + Formate + H+ => H2O + CO2 + dATP
  51616, rxn53182; Rhea 51616, 51617, 51618, 51619
Formate + CTP + H+ => H2O + CO2 + dCTP
  51620, rxn53183; Rhea 51620, 51621, 51622, 51623
GTP + Formate + H+ => H2O + CO2 + dGTP
  51624, rxn53184; Rhea 51624, 51625, 51626, 51627
Formate + UTP + H+ => H2O + CO2 + dUTP
  51628, rxn53185; Rhea 51628, 51629, 51630, 51631
O2 + all-trans-(4S)-hydroxyretinoate + reduced [NADPH--hemoprotein reductase] <=> H2O + H+ + all-trans-(4S,16)-dihydroxyretinoate + oxidized [NADPH--hemoprotein reductase]
  51632, rxn53186; Rhea 51632, 51633, 51634, 51635; not balanced as written (CPDFORMERROR)
H2O + Selenite + a_quinone <=> Selenate + a quinol
  51636, rxn53187; Rhea 51636, 51637, 51638, 51639
O2 + Linoleate => (11R)-hydroperoxy-(9Z,12Z)-octadecadienoate
  51640, rxn53188; Rhea 51640, 51641, 51642, 51643
NADH + O2 + H+ + Cholesterol => 2 H2O + NAD + Provitamin D3
  51644, rxn53189; Rhea 51644, 51645, 51646, 51647
H2O + O2 + N(6)-acetyl-L-lysyl-[protein] <=> H2O2 + Acetamide + (S)-2-amino-6-oxohexanoyl-[protein]
  51648, rxn53190; Rhea 51648, 51649, 51650, 51651; not balanced as written (CPDFORMERROR)
NAD + D-Mannonate <=> NADH + H+ + D-Tagaturonate
  51652, rxn53191; dG'0 5.8 +/- 0.4 kcal/mol (eQuilibrator); Rhea 51652, 51653, 51654, 51655
NADPH + O2 + 2 H+ + an N-(1,2-saturated acyl)sphinganine <=> H2O + NADP + an N-(2-hydroxyacyl)-sphinganine
  51660, rxn53192; Rhea 51660, 51661, 51662, 51663
O2 + 2 H+ + ML-236B + 2 reduced [2Fe-2S]-[ferredoxin] <=> H2O + pravastatin lactone + 2 oxidized [2Fe-2S]-[ferredoxin]
  51668, rxn53193; Rhea 51668, 51669, 51670, 51671; not balanced as written (CPDFORMERROR)
3 H2O + H2S + Protein disulfide + 2 Sulfur-Acceptors <=> 4 H+ + Sulfite + Protein dithiol + 2 Donor-H2
  51676, rxn53194; Rhea 51676, 51677, 51678, 51679; not balanced as written (CI:4)
S-Adenosyl-L-methionine + xanthogalenol <=> S-Adenosyl-homocysteine + H+ + 4'-O-methylxanthohumol
  51700, rxn53195; Rhea 51700, 51701, 51702, 51703
H2O + P1,P6-Bis(5'-adenosyl)hexaphosphate => ADP + 2 H+ + Adenosine tetraphosphate
  51724, rxn53198; dG'0 -8.7 +/- 1.8 kcal/mol (dGPredictor); Rhea 51724, 51725, 51726, 51727
S-Adenosyl-L-methionine + glandicoline B <=> S-Adenosyl-homocysteine + H+ + meleagrin
  51732, rxn53199; Rhea 51732, 51733, 51734, 51735
S-Adenosyl-L-methionine + L-lysyl-[protein] <=> S-Adenosyl-homocysteine + H+ + N(6)-methyl-L-lysyl-[protein]
  51736, rxn53200; Rhea 51736, 51737, 51738, 51739; not balanced as written (CPDFORMERROR)
H+ + lipid A + a 1,2-diacyl-sn-glycero-3-phosphoethanolamine <=> lipid A 4'-(2-aminoethyl diphosphate) + a 1,2-diacyl-sn-glycerol
  51740, rxn53201; Rhea 51740, 51741, 51742, 51743
H+ + lipid A + a 1,2-diacyl-sn-glycero-3-phosphoethanolamine <=> lipid A 1-(2-aminoethyl diphosphate) + a 1,2-diacyl-sn-glycerol
  51744, rxn53202; Rhea 51744, 51745, 51746, 51747
Undecaprenyl phosphate alpha-L-Ara4N + lipid A <=> di-trans,poly-cis-Undecaprenyl phosphate + 4-amino-4-deoxy-beta-L-arabinopyranosyl-lipid A
  51748, rxn53203; Rhea 51748, 51749, 51750, 51751
NADH + O2 + H+ + SALC => H2O + NAD + 2,3-Dihydroxybenzoate
  51792, rxn53204; Rhea 51792, 51793, 51794, 51795
Fumarate + 8-methylmenaquinol-6 => Succinate + 8-methylmenaquinone-6
  51848, rxn53214; Rhea 51848, 51849, 51850, 51851
H2O + acetamide, N-(5-aminopentyl)- <=> Acetate + Cadaverine
  51892, rxn53217; dG'0 -2.3 +/- 0.5 kcal/mol (eQuilibrator); MetaCyc RXN-21416; Rhea 51892, 51893, 51894, 51895
H2O + N1-Acetylspermine <=> Acetate + Spermine
  51896, rxn53218; dG'0 -3.1 +/- 0.5 kcal/mol (eQuilibrator); Rhea 51896, 51897, 51898, 51899
ATP + L-Glutamate + 10-formyltetrahydrofolyl-(gamma-L-Glu)(n) <=> ADP + Phosphate + H+ + 10-formyltetrahydrofolyl-(gamma-L-Glu)(n+1)
  51904, rxn53219; Rhea 51904, 51905, 51906, 51907; not balanced as written (CPDFORMERROR)
ATP + L-Glutamate + (6R)-5,10-methylenetetrahydrofolyl-(gamma-L-Glu)(n) <=> ADP + Phosphate + H+ + (6R)-5,10-methylenetetrahydrofolyl-(gamma-L-Glu)(n+1)
  51912, rxn53220; Rhea 51912, 51913, 51914, 51915; not balanced as written (CPDFORMERROR)
H2O + (2S)-2-amino-3-butenoate => NH3 + 2-Oxobutyrate
  51916, rxn53221; dG'0 -8.8 +/- 1.1 kcal/mol (Group contribution); Rhea 51916, 51917, 51918, 51919
2 H+ + Donor-H2 + a_quinone <=> Sulfur-Acceptors + a quinol
  51920, rxn53222; Rhea 51920, 51921, 51922, 51923; not balanced as written (CI:-2)
2 H+ + MK-9 + Donor-H2 <=> MK-9(H2 + Sulfur-Acceptors
  51924, rxn53223; Rhea 51924, 51925, 51926, 51927; not balanced as written (CI:-2)
Sulfite + H2S + 2 Fe(III)-[cytochrome c3] <=> H2S2O3 + 2 Fe(II)-[cytochrome c3]
  51932, rxn53224; Rhea 51932, 51933, 51934, 51935; not balanced as written (CPDFORMERROR)
GSH + 2-(glutathion-S-yl)-hydroquinone <=> Oxidized glutathione + Quinol
  51936, rxn53225; dG'0 -3.6 +/- 0.7 kcal/mol (eQuilibrator); Rhea 51936, 51937, 51938, 51939
O2 + 2-methylbutyronitrile + reduced [NADPH--hemoprotein reductase] <=> H2O + H+ + 2-Hydroxy-2-methylbutyronitriles + oxidized [NADPH--hemoprotein reductase]
  51948, rxn53226; Rhea 51948, 51949, 51950, 51951; not balanced as written (CPDFORMERROR)
O2 + Isobutyraldehyde oxime + reduced [NADPH--hemoprotein reductase] <=> 2 H2O + H+ + Acetone cyanhydrin + oxidized [NADPH--hemoprotein reductase]
  51952, rxn53227; Rhea 51952, 51953, 51954, 51955; not balanced as written (CPDFORMERROR)
O2 + Isobutyronitrile + reduced [NADPH--hemoprotein reductase] <=> H2O + H+ + Acetone cyanhydrin + oxidized [NADPH--hemoprotein reductase]
  51964, rxn53228; Rhea 51964, 51965, 51966, 51967; not balanced as written (CPDFORMERROR)
2 O2 + 2 reduced [NADPH--hemoprotein reductase] + an L-polyhomomethionine <=> 3 H2O + CO2 + 2 H+ + 2 oxidized [NADPH--hemoprotein reductase] + an (E)-omega-(methylsulfanyl)-alkanal oxime
  51972, rxn53229; Rhea 51972, 51973, 51974, 51975; not balanced as written (CPDFORMERROR)
O2 + reduced [NADPH--hemoprotein reductase] + an L-N-hydroxypolyhomomethionine <=> H2O + H+ + oxidized [NADPH--hemoprotein reductase] + an L-N,N-dihydroxypolyhomomethionine
  51976, rxn53230; Rhea 51976, 51977, 51978, 51979; not balanced as written (CPDFORMERROR)
H+ + an L-N,N-dihydroxypolyhomomethionine <=> H2O + CO2 + an (E)-omega-(methylsulfanyl)-alkanal oxime
  51980, rxn53231; Rhea 51980, 51981, 51982, 51983; not balanced as written (CPDFORMERROR)
O2 + Tretin M + reduced [NADPH--hemoprotein reductase] <=> H2O + H+ + all-trans-4-Hydroxyretinoic acid + oxidized [NADPH--hemoprotein reductase]
  51984, rxn53232; Rhea 51984, 51985, 51986, 51987; not balanced as written (CPDFORMERROR)
H2O + (5S,6S)-epoxy-(18S)-hydroxy-(7E,9E,11Z,14Z,16E)-eicosapentaenoate <=> 18S-resolvin E1
  51988, rxn53233; dG'0 3.8 +/- 0.7 kcal/mol (eQuilibrator); Rhea 51988, 51989, 51990, 51991
O2 + GSH + reduced [NADPH--hemoprotein reductase] + an (E)-omega-(methylsulfanyl)-alkanal oxime <=> 2 H2O + H+ + oxidized [NADPH--hemoprotein reductase] + an S-[(1E)-1-(hydroxyimino)-omega-(methylsulfanyl)alkyl]-L-glutathione
  51992, rxn53234; Rhea 51992, 51993, 51994, 51995; not balanced as written (CPDFORMERROR)
O2 + reduced [NADPH--hemoprotein reductase] + an (E)-omega-(methylsulfanyl)-alkanal oxime <=> H2O + H+ + oxidized [NADPH--hemoprotein reductase] + a 1-(methylsulfanyl)-4-aci-nitroalkane
  51996, rxn53235; Rhea 51996, 51997, 51998, 51999; not balanced as written (CPDFORMERROR)
GSH + a 1-(methylsulfanyl)-4-aci-nitroalkane <=> H2O + an S-[(1E)-1-(hydroxyimino)-omega-(methylsulfanyl)alkyl]-L-glutathione
  52000, rxn53236; Rhea 52000, 52001, 52002, 52003; not balanced as written (CPDFORMERROR)
ATP + CoA + 8,9-EET <=> PPi + AMP + 8,9-epoxy-(5Z,11Z,14Z)-eicosatrienoyl-CoA
  52008, rxn53237; dG'0 -3.2 +/- 1.6 kcal/mol (dGPredictor); Rhea 52008, 52009, 52010, 52011
ATP + CoA + 11,12-EET <=> PPi + AMP + 11,12-epoxy-(5Z,8Z,14Z)-eicosatrienoyl-CoA
  52012, rxn53238; dG'0 -3.2 +/- 1.6 kcal/mol (dGPredictor); Rhea 52012, 52013, 52014, 52015
ATP + CoA + 14,15-EET <=> PPi + AMP + 14,15-epoxy-(5Z,8Z,11Z)-eicosatrienoyl-CoA
  52016, rxn53239; dG'0 -3.2 +/- 1.6 kcal/mol (dGPredictor); Rhea 52016, 52017, 52018, 52019
2 H+ + 5S-Hydroperoxy-18R-HEPE + Donor-H2 <=> H2O + Resolvin E2 + Sulfur-Acceptors
  52020, rxn53240; Rhea 52020, 52021, 52022, 52023; not balanced as written (CI:-2)
2 H+ + Donor-H2 + (5S)-hydroperoxy-(18S)-hydroxy-(6E,8Z,11Z,14Z,16E)-eicosapentaenoate <=> H2O + Sulfur-Acceptors + 18S-resolvin E2
  52024, rxn53241; Rhea 52024, 52025, 52026, 52027; not balanced as written (CI:-2)
H2O + Jasmonoyl-Amino-Acid-Conjugates <=> L-Amino acid + Jasmonic-Acids
  52028, rxn53242; Rhea 52028, 52029, 52030, 52031
Thiocysteine + Dehydroalanine => L-Cystine
  52040, rxn53243; MetaCyc RXN-15128; Rhea 52040, 52041, 52042, 52043
H2O + 9-(9Z-octadecenoyloxy)-octadecanoate => H+ + Oleate + 9-hydroxy-octadecanoic acid
  52048, rxn53244; dG'0 -6.7 +/- 0.6 kcal/mol (eQuilibrator); Rhea 52048, 52049, 52050, 52051
H2O + 9-hexadecanoyloxy-octadecanoate => H+ + Palmitate + 9-hydroxy-octadecanoic acid
  52052, rxn53245; Rhea 52052, 52053, 52054, 52055
H2O + 12-hexadecanoyloxy-octadecanoate => H+ + Palmitate + 12-hydroxyoctadecanoate
  52056, rxn53246; Rhea 52056, 52057, 52058, 52059
H2O + 12-(9Z-octadecenoyloxy)-octadecanoate => H+ + Oleate + 12-hydroxyoctadecanoate
  52060, rxn53247; dG'0 -6.7 +/- 0.6 kcal/mol (eQuilibrator); Rhea 52060, 52061, 52062, 52063
H2O + 13-(9Z-octadecenoyloxy)-octadecanoate => H+ + Oleate + 13-hydroxy-octadecanoate
  52064, rxn53248; dG'0 -6.7 +/- 0.6 kcal/mol (eQuilibrator); Rhea 52064, 52065, 52066, 52067
H2O + 9-(9Z-hexadecenoyloxy)-octadecanoate => H+ + Palmitoleic acid + 9-hydroxy-octadecanoic acid
  52068, rxn53249; dG'0 -6.7 +/- 0.6 kcal/mol (eQuilibrator); Rhea 52068, 52069, 52070, 52071
H2O + 12-(9Z-hexadecenoyloxy)-octadecanoate => H+ + Palmitoleic acid + 12-hydroxyoctadecanoate
  52072, rxn53250; dG'0 -6.7 +/- 0.6 kcal/mol (eQuilibrator); Rhea 52072, 52073, 52074, 52075
H2O + 13-(9Z-hexadecenoyloxy)-octadecanoate => H+ + Palmitoleic acid + 13-hydroxy-octadecanoate
  52076, rxn53251; dG'0 -6.7 +/- 0.6 kcal/mol (eQuilibrator); Rhea 52076, 52077, 52078, 52079
H2O + 12-octadecanoyloxy-octadecanoate => H+ + ocdca + 12-hydroxyoctadecanoate
  52080, rxn53252; dG'0 -6.7 +/- 0.6 kcal/mol (eQuilibrator); Rhea 52080, 52081, 52082, 52083
H2O + 13-octadecanoyloxy-octadecanoate => H+ + ocdca + 13-hydroxy-octadecanoate
  52084, rxn53253; dG'0 -6.7 +/- 0.6 kcal/mol (eQuilibrator); Rhea 52084, 52085, 52086, 52087
ATP + CoA + 5,6-EET <=> PPi + AMP + 5,6-epoxy-(8Z,11Z,14Z)-eicosatrienoyl-CoA
  52088, rxn53254; dG'0 -3.2 +/- 1.6 kcal/mol (dGPredictor); Rhea 52088, 52089, 52090, 52091
H2O + 5-(9Z-hexadecenoyloxy)-octadecanoate => H+ + Palmitoleic acid + 5-hydroxy-octadecanoate
  52092, rxn53255; dG'0 -6.7 +/- 0.6 kcal/mol (eQuilibrator); Rhea 52092, 52093, 52094, 52095
H2O + 9-octadecanoyloxy-octadecanoate => H+ + ocdca + 9-hydroxy-octadecanoic acid
  52096, rxn53256; dG'0 -6.7 +/- 0.6 kcal/mol (eQuilibrator); Rhea 52096, 52097, 52098, 52099
H2O + 5-(9Z-octadecenoyloxy)-octadecanoate => H+ + Oleate + 5-hydroxy-octadecanoate
  52100, rxn53257; dG'0 -6.7 +/- 0.6 kcal/mol (eQuilibrator); Rhea 52100, 52101, 52102, 52103
CMP-N-acetylneuraminate + a beta-D-galactoside <=> CMP + H+ + an N-acetyl-alpha-neuraminyl-(2->6)-beta-D-galactosyl derivative
  52104, rxn53258; Rhea 52104, 52105, 52106, 52107
ATP + CoA + 5-hydroxy-(6E,8Z,11Z,14Z)-eicosatetraenoate <=> PPi + AMP + 5-hydroxy-(6E,8Z,11Z,14Z)-eicosatetraenoyl-CoA
  52108, rxn53259; dG'0 -3.2 +/- 1.6 kcal/mol (dGPredictor); Rhea 52108, 52109, 52110, 52111
ATP + CoA + 12-hydroxy-(5Z,8Z,10E,14Z)-eicosatetraenoate <=> PPi + AMP + 12-hydroxy-(5Z,8Z,10E,14Z)-eicosatetraenoyl-CoA
  52112, rxn53260; dG'0 -3.2 +/- 1.6 kcal/mol (dGPredictor); Rhea 52112, 52113, 52114, 52115
ATP + CoA + 15-hydroxy-(5Z,8Z,11Z,13E)-eicosatetraenoate <=> PPi + AMP + 15-hydroxy-(5Z,8Z,11Z,13E)-eicosatetraenoyl-CoA
  52116, rxn53261; dG'0 -3.2 +/- 1.6 kcal/mol (dGPredictor); Rhea 52116, 52117, 52118, 52119
O2 + Docosahexaenoic acid + reduced [NADPH--hemoprotein reductase] <=> H2O + H+ + (19R,20S)-epoxy-(4Z,7Z,10Z,13Z,16Z)-docosapentaenoate + oxidized [NADPH--hemoprotein reductase]
  52120, rxn53262; Rhea 52120, 52121, 52122, 52123; not balanced as written (CPDFORMERROR)
O2 + Docosahexaenoic acid + reduced [NADPH--hemoprotein reductase] <=> H2O + H+ + (19S,20R)-epoxy-(4Z,7Z,10Z,13Z,16Z)-docosapentaenoate + oxidized [NADPH--hemoprotein reductase]
  52124, rxn53263; Rhea 52124, 52125, 52126, 52127; not balanced as written (CPDFORMERROR)
H2O + a 5'-end adenosine-5'-diphospho-5'-(2'-deoxyribonucleoside)-DNA <=> AMP + 2 H+ + a 5'-end 5'-monophospho-2'-deoxyribonucleoside-DNA
  52128, rxn53264; Rhea 52128, 52129, 52130, 52131; not balanced as written (CPDFORMERROR)
H2O + a 5'-end adenosine-5'-diphospho-5'-ribonucleoside-2'-deoxyribonucleotide-DNA <=> AMP + 2 H+ + a 5'-end 5'-monophospho-ribonucleoside-2'-deoxyribonucleotide-DNA
  52132, rxn53265; Rhea 52132, 52133, 52134, 52135; not balanced as written (CPDFORMERROR)
H2O + a 5'-end guanosine-5'-diphospho-5'-(2'-deoxyribonucleoside)-DNA <=> 2 H+ + GMP + a 5'-end 5'-monophospho-2'-deoxyribonucleoside-DNA
  52136, rxn53266; Rhea 52136, 52137, 52138, 52139; not balanced as written (CPDFORMERROR)
H2O + a 3'-end 2'-deoxyribonucleotide-3'-diphospho-5'-guanosine-DNA <=> 2 H+ + GMP + a 3'-end 2'-deoxyribonucleotide 3'-phosphate-DNA
  52140, rxn53267; Rhea 52140, 52141, 52142, 52143; not balanced as written (CPDFORMERROR)
H2O + Acetyl-CoA + 3-Phosphonopyruvate => CoA + H+ + (R)-2-(phosphonomethyl)malate
  52144, rxn53268; Rhea 52144, 52145, 52146, 52147
UDP-glucose + a (Z)-omega-(methylsulfanyl)alkyl-thiohydroximate <=> UDP + an aliphatic (Z)-desulfo-glucosinolate
  52148, rxn53269; Rhea 52148, 52149, 52150, 52151; not balanced as written (CPDFORMERROR)
O2 + (E)-Phenylacetaldoxime + reduced [NADPH--hemoprotein reductase] <=> 2 H2O + H+ + Mandelonitrile + oxidized [NADPH--hemoprotein reductase]
  52156, rxn53270; Rhea 52156, 52157, 52158, 52159; not balanced as written (CPDFORMERROR)
O2 + Benzyl cyanide + reduced [NADPH--hemoprotein reductase] <=> H2O + H+ + Mandelonitrile + oxidized [NADPH--hemoprotein reductase]
  52164, rxn53271; Rhea 52164, 52165, 52166, 52167; not balanced as written (CPDFORMERROR)
O2 + Eicosapentaenoic acid + reduced [NADPH--hemoprotein reductase] <=> H2O + H+ + 8,9-epoxy-(5Z,11Z,14Z,17Z)-eicosatetraenoate + oxidized [NADPH--hemoprotein reductase]
  52168, rxn53272; Rhea 52168, 52169, 52170, 52171; not balanced as written (CPDFORMERROR)
O2 + Eicosapentaenoic acid + reduced [NADPH--hemoprotein reductase] <=> H2O + H+ + 11,12-epoxy-(5Z,8Z,14Z,17Z)-eicosatetraenoate + oxidized [NADPH--hemoprotein reductase]
  52172, rxn53273; Rhea 52172, 52173, 52174, 52175; not balanced as written (CPDFORMERROR)